Reaction: H(+) (MNXM1) + (2E,6E,10E)-geranylgeranyl diphosphate (MNXM728266) + NADPH (MNXM738702) = dihydrogeranylgeranyl diphosphate (MNXM5719) + NADP(+) (MNXM5)
Mass and charge balanced.
Compounds:
- H(+) (MNXM1; mnx:PROTON), H, charge 1, SMILES [H+]
- (2E,6E,10E)-geranylgeranyl diphosphate (MNXM728266; chebi:58756), C20H33O7P2, charge -3, SMILES CC(C)=CCC/C(C)=C/CC/C(C)=C/CC/C(C)=C/COP(=O)([O-])OP(=O)([O-])[O-]
- NADPH (MNXM738702; chebi:57783), C21H26N7O17P3, charge -4, SMILES NC(=O)C1=CN([C@@H]2O[C@H](COP(=O)([O-])OP(=O)([O-])OC[C@H]3O[C@@H](N4C=NC5=C4N=CN=C5N)[C@H](OP(=O)([O-])[O-])[C@@H]3O)[C@@H](O)[C@H]2O)C=CC1
- dihydrogeranylgeranyl diphosphate (MNXM5719; metacycM:CPD-7002), C20H35O7P2, charge -3, SMILES CC(C)=CCC/C(C)=C/CC[C@@H](C)CCC/C(C)=C/COP(=O)([O-])OP(=O)([O-])[O-]
- NADP(+) (MNXM5; chebi:58349), C21H25N7O17P3, charge -3, SMILES NC(=O)C1=CC=C[N+]([C@@H]2O[C@H](COP(=O)([O-])OP(=O)([O-])OC[C@H]3O[C@@H](N4C=NC5=C4N=CN=C5N)[C@H](OP(=O)([O-])[O-])[C@@H]3O)[C@@H](O)[C@H]2O)=C1

The same reaction in each source database:
- KEGG: Geranylgeranyl diphosphate + NADPH + H+ <=> Dihydrogeranylgeranyl diphosphate + NADP+
- MetaCyc: dihydrogeranylgeranyl diphosphate + NADP+ <= geranylgeranyl diphosphate + NADPH + H+
- ModelSEED: NADPH + H+ + Geranylgeranyl diphosphate = NADP + Dihydrogeranylgeranyl diphosphate

Names: dihydrogeranylgeranyl-diphosphate:NADP+ oxidoreductase; R08754; RXN-7658.d
EC numbers: 1.3.1.-
Source identifiers: KEGG R08754, MetaCyc RXN-7658, ModelSEED rxn14142, ModelSEED rxn24354
MetaNetX MNXR112253
